Glycerol degradation via glycerol kinase pathway in Dechloromonas aromatica (strain RCB)

Class: Polyol metabolism

Sub-pathway: sn-glycerol 3-phosphate from glycerol
Step 1 of 1: Glycerol kinase, gene glpK (Daro_1922), UniProt Q47ER3, EC 2.7.1.30
  glycerol + ATP = sn-glycerol 3-phosphate + ADP + H(+) [RHEA:21644]
  Regulation: Inhibited by fructose 1,6-bisphosphate (FBP).
  Evidence for the pathway: by sequence model
